MNXR196278: 4-amino-4-deoxy-alpha-L-arabinopyranosyl ditrans,octacis-undecaprenyl phosphate:KDO2-lipid IVA 4-amino-4-deoxy-beta-L-arabinopyranosyltransferase

Reaction: alpha-Kdo-(2->4)-alpha-Kdo-(2->6)-lipid IVA (E. coli) + Undecaprenyl phosphate alpha-L-Ara4N + 6 H(+) = di-trans,poly-cis-Undecaprenyl phosphate + beta-L-Ara4N-(KDO)2-lipid IVA
Mass and charge balanced.
Compounds:
- alpha-Kdo-(2->4)-alpha-Kdo-(2->6)-lipid IVA (E. coli) (MNXM1104740; chebi:60365), C84H148N2O37P2, charge -6, SMILES CCCCCCCCCCC[C@@H](O)CC(=O)N[C@H]1[C@H](OC[C@H]2O[C@H](OP(=O)([O-])[O-])[C@H](NC(=O)C[C@H](O)CCCCCCCCCCC)[C@@H](OC(=O)C[C@H](O)CCCCCCCCCCC)[C@@H]2O)O[C@H](CO[C@]2(C(=O)[O-])C[C@@H](O[C@]3(C(=O)[O-])C[C@@H](O)[C@@H](O)[C@@H]([C@H](O)CO)O3)[C@@H](O)[C@@H]([C@H](O)CO)O2)[C@@H](OP(=O)([O-])[O-])[C@@H]1OC(=O)C[C@H](O)CCCCCCCCCCC
- Undecaprenyl phosphate alpha-L-Ara4N (MNXM1365324; keggC:C16157), C60H100NO7P, charge 0, SMILES CC(C)=CCC/C(C)=C/CC/C(C)=C/CC/C(C)=C\CC/C(C)=C\CC/C(C)=C\CC/C(C)=C\CC/C(C)=C\CC/C(C)=C\CC/C(C)=C\CC/C(C)=C\COP(=O)(O)O[C@@H]1OC[C@H](N)[C@H](O)[C@H]1O
- H(+) (MNXM1; mnx:PROTON), H, charge 1, SMILES [H+]
- di-trans,poly-cis-Undecaprenyl phosphate (MNXM1372531; keggC:C17556), C55H91O4P, charge 0, SMILES CC(C)=CCC/C(C)=C/CC/C(C)=C/CC/C(C)=C\CC/C(C)=C\CC/C(C)=C\CC/C(C)=C\CC/C(C)=C\CC/C(C)=C\CC/C(C)=C\CC/C(C)=C\COP(=O)(O)O
- beta-L-Ara4N-(KDO)2-lipid IVA (MNXM8338; chebi:61755), C89H163N3O40P2, charge 0, SMILES CCCCCCCCCCC[C@@H](O)CC(=O)N[C@H]1[C@H](OC[C@H]2O[C@H](OP(=O)(O)O)[C@H](NC(=O)C[C@H](O)CCCCCCCCCCC)[C@@H](OC(=O)C[C@H](O)CCCCCCCCCCC)[C@@H]2O)O[C@H](CO[C@]2(C(=O)O)C[C@@H](O[C@]3(C(=O)O)C[C@@H](O)[C@@H](O)[C@@H]([C@H](O)CO)O3)[C@@H](O)[C@@H]([C@H](O)CO)O2)[C@@H](OP(=O)(O)O[C@H]2OC[C@H](N)[C@H](O)[C@H]2O)[C@@H]1OC(=O)C[C@H](O)CCCCCCCCCCC
EC numbers: 2.4.2.43 (lipid IVA 4-amino-4-deoxy-L-arabinosyltransferase)

The same reaction in each source database:
- KEGG R09774 (4-amino-4-deoxy-alpha-L-arabinopyranosyl ditrans,octacis-undecaprenyl phosphate:KDO2-lipid IVA 4-amino-4-deoxy-beta-L-arabinopyranosyltransferase): Undecaprenyl phosphate alpha-L-Ara4N + KDO2-lipid IVA <=> alpha-Kdo-(2->4)-alpha-Kdo-(2->6)-[4-P-L-Ara4N]-lipid IVA + di-trans,poly-cis-Undecaprenyl phosphate
